2''-O-Lipoyl-ADP-D-ribose
KEGG compound C22690

Properties
Formula: C23H35N5O15P2S2
Exact mass: 747.1046
Mol weight: 747.63

Reactions
Enzyme N6-(lipoyl)lysine + NAD+ + H2O <=> [Lipoyl-carrier protein]-L-lysine + 2''-O-Lipoyl-ADP-D-ribose + Nicotinamide (R13186, EC 2.3.1.313)

Cross-references
PubChem: 497620045
